One subsystem of Cardiac mitochondrion model, a genome-scale metabolic model of Homo sapiens: 2 reactions.
The model file names no subsystems; reactions are grouped by the subsystem or pathway that their identifiers have in BiGG, VMH, KEGG or MetaCyc, so a group may be only a fragment of its pathway.

- 2-Oxoglutarate + asp-L(c) <=> glu-L(c) + Oxaloacetate in the cytosol. Aspartate transaminase (EC 2.6.1.1), no gene assigned.
- 2-Oxoglutarate + asp-L(m) <=> glu-L(m) + Oxaloacetate in the mitochondrion. Aspartate transaminase (EC 2.6.1.1), no gene assigned.

Subsystem: Alanine and Aspartate Metabolism